Organism: Homo sapiens

Ligands in cell-cell communication lists:
1. [this receptor] (Neural cell adhesion molecule L1): listed by CellChatDB v2, CellPhoneDB v5, ConnectomeDB2025, ICELLNET v2, NicheNet v1, NicheNet v2; [this receptor] signalling; cell-cell contact; Adhesion by [this receptor]; adhesion-adhesion; Cell adhesion; PMID 18701456, 22983139
2. CNTN2 (Contactin-2): listed by CellChatDB (via LIANA), CellChatDB v2, NicheNet v1, NicheNet v2, OmniPath ligrecextra; CNTN signalling; cell-cell contact; KEGG: hsa04514; PMID 12139915, 9837910
3. NCAM1 (Neural cell adhesion molecule 1): listed by Baccin 2019 (via LIANA), CellChatDB (via LIANA), CellChatDB v2, NicheNet v1, OmniPath ligrecextra; NCAM signalling; cell-cell contact; KEGG: hsa04514; predicted; PMID 10611478, 8509458
4. ALCAM (CD166 antigen): listed by Baccin 2019 (via LIANA), ConnectomeDB2025, connectomeDB2020; most lists have ligand and receptor the other way round; plasma membrane ligand; inferred from the human pair; PMID 31300520
5. NCAM2 (Neural cell adhesion molecule 2): listed by CellChatDB (via LIANA), CellChatDB v2, OmniPath ligrecextra; NCAM signalling; cell-cell contact; KEGG: hsa04514
6. CD24 (Signal transducer CD24): listed by ConnectomeDB2025, NicheNet v1; inferred from the human pair; predicted; PMID 11283023, 9048906
7. CD9 (CD9 antigen): listed by Baccin 2019 (via LIANA), connectomeDB2020; most lists have ligand and receptor the other way round; plasma membrane ligand; PMID 8838570
8. CHL1 (Neural cell adhesion molecule L1-like protein): listed by CellPhoneDB v5, ICELLNET v2; adhesion-adhesion; Cell adhesion; PMID 35922511
9. PTPRZ1 (Receptor-type tyrosine-protein phosphatase zeta): listed by Baccin 2019 (via LIANA), connectomeDB2020; most lists have ligand and receptor the other way round; plasma membrane ligand; PMID 9117260
10. ERBB2 (Receptor tyrosine-protein kinase erbB-2): listed by Baccin 2019 (via LIANA); most lists have ligand and receptor the other way round
11. ITGA5+ITGB1: listed by Baccin 2019 (via LIANA)
12. ITGB1 (Integrin beta-1): listed by NicheNet v1; predicted
13. LAMA1 (Laminin subunit alpha-1): listed by NicheNet v1; predicted
14. LAMB1 (Laminin subunit beta-1): listed by NicheNet v1; predicted
15. NCAN (Neurocan core protein): listed by ConnectomeDB2025; PMID 10934197
16. SEMA3A (Semaphorin-3A): listed by ConnectomeDB2025; inferred from the human pair; PMID 15121181

Receptor: L1CAM
Protein name: Neural cell adhesion molecule L1